Pathway: ubiquinone biosynthesis
Organism: Ralstonia pickettii (strain 12J)

Class: Cofactor biosynthesis

Member: 3-demethoxyubiquinol 3-hydroxylase, gene coq7 (Rpic_3099), UniProt B2UCY7, EC 1.14.99.60
  a 5-methoxy-2-methyl-3-(all-trans-polyprenyl)benzene-1,4-diol + AH2 + O2 = a 3-demethylubiquinol + A + H2O [RHEA:50908]
  Cofactors: Fe cation
  Location: Cell membrane; Peripheral membrane protein
  Function: Catalyzes the hydroxylation of 2-nonaprenyl-3-methyl-6-methoxy-1,4-benzoquinol during ubiquinone biosynthesis.
  Evidence for the pathway: by sequence model
Member: 3-octaprenyl-4-hydroxybenzoate carboxy-lyase, gene ubiD (Rpic_0657), UniProt B2U7E6, EC 4.1.1.98
  a 4-hydroxy-3-(all-trans-polyprenyl)benzoate + H(+) = a 2-(all-trans-polyprenyl)phenol + CO2 [RHEA:41680]
  Cofactors: prenylated FMN, Mn(2+)
  Location: Cell membrane; Peripheral membrane protein
  Evidence for the pathway: by sequence model
Member: Ubiquinone/menaquinone biosynthesis C-methyltransferase UbiE, gene ubiE (Rpic_0333), UniProt B2UFG8, EC 2.1.1.163, 2.1.1.201
  a 2-demethylmenaquinol + S-adenosyl-L-methionine = a menaquinol + S-adenosyl-L-homocysteine + H(+) [RHEA:42640]
  a 2-methoxy-6-(all-trans-polyprenyl)benzene-1,4-diol + S-adenosyl-L-methionine = a 5-methoxy-2-methyl-3-(all-trans-polyprenyl)benzene-1,4-diol + S-adenosyl-L-homocysteine + H(+) [RHEA:28286]
  Evidence for the pathway: by sequence model
